# The Fullerene Film Nanoporous Amorphous Carbon Monolayer (FFF) Family (TC 1.D.245)

Transporter Classification Database family. Class 1: Channels/Pores; subclass 1.D: Non-Ribosomally Synthesized Channels.

The Fullerene Film Nanoporous Amorphous Carbon Monolayer (FFF) Family Carbon materials derived from fullerene have unique structures and properties. However, only micrometer size samples can be obtained that limits the studying and exploration for membrane applications. The preparation of a centimeter-size nanoporous amorphous carbon monolayer is effected by rapidly pyrolyzing a Langmuir-Blodgett film of fullerene. The sample was fully characterized, and the results indicate that the amorphous carbon monolayer derived from fullerene is metastable and insulating. An ionic transmembrane transport study demonstrated that the membrane is porous and cation selective with a selectivity of 26%. The controlled synthesis of large-size metastable amorphous carbon monolayers has thus been accomplished (He et al. 2023).